Organism: Homo sapiens
Modification: dephosphorylation

Substrates and sites (the sources may list a subunit or partner of the modifying enzyme):
- POLR2A: Ser1616 [SIGNOR; PMID 22137580]; Ser1619 [SIGNOR; PMID 22137580]; Ser1623 [SIGNOR; PMID 22137580]; Ser1626 [SIGNOR; PMID 22137580]; Ser1644 [SIGNOR; PMID 22137580]; Ser1647 [SIGNOR; PMID 22137580]; Ser1651 [SIGNOR; PMID 22137580]; Ser1654 [SIGNOR; PMID 22137580]; Ser1665 [SIGNOR; PMID 22137580]; Ser1668 [SIGNOR; PMID 22137580]; Ser1672 [SIGNOR; PMID 22137580]; Ser1675 [SIGNOR; PMID 22137580]; Ser1693 [SIGNOR; PMID 22137580]; Ser1696 [SIGNOR; PMID 22137580]; Ser1714 [SIGNOR; PMID 22137580]; Ser1717 [SIGNOR; PMID 22137580]; Ser1721 [SIGNOR; PMID 22137580]; Ser1724 [SIGNOR; PMID 22137580]; Ser1735 [SIGNOR; PMID 22137580]; Ser1738 [SIGNOR; PMID 22137580]; Ser1763 [SIGNOR; PMID 22137580]; Ser1766 [SIGNOR; PMID 22137580]; Ser1784 [SIGNOR; PMID 22137580]; Ser1787 [SIGNOR; PMID 22137580]

Enzyme: RPAP2
Protein name: Putative RNA polymerase II subunit B1 CTD phosphatase RPAP2